Reaction: AH2 + isoquinolin-1(2H)-one = A + isoquinoline + H2O
Not balanced or not checked.
Compounds:
- AH2 (MNXM1102421; seedM:cpd11610)
- isoquinolin-1(2H)-one (MNXM3625; chebi:18350), C9H7NO, charge 0, SMILES O=C1NC=CC2=C1C=CC=C2
- A (MNXM35; chebi:13193), H4*, charge 0, SMILES [H][*]([H])([H])[H]
- isoquinoline (MNXM4625; chebi:16092), C9H7N, charge 0, SMILES C1=CC2=C(C=C1)C=NC=C2
- H2O (WATER; mnx:WATER), H2O, charge 0, SMILES [H]O[H]

The same reaction in each source database:
- ModelSEED: H2O + 2-Benzazine + A = 1(2H)-Isoquinolinone + AH2

Names: Isoquinoline:acceptor 1-oxidoreductase (hydroxylating); R05151; isoquinoline 1-oxidoreductase
EC numbers: 1.3.99.16 (isoquinoline 1-oxidoreductase)
Source identifiers: ModelSEED rxn06866
MetaNetX MNXR189357
